Organism: Homo sapiens
Source: CollecTRI2
Regulator class: candidate transcription cofactor
Content: signed links from curated resources and from text mining of abstracts (ExTRI2); counts in brackets are statements of an increase or a decrease

Activated targets (27):
- ETV5 (ETS variant transcription factor 5): ExTRI2; PMID 28003832
- CCND1 (cyclin D1): ExTRI2; PMID 19701453
- NOS3 (nitric oxide synthase 3): ExTRI2; PMID 37035232
- CCNA2 (cyclin A2): ExTRI2; PMID 19701453
- PAX6 (paired box 6): ExTRI2 (2 up, 0 down); PMID 28946814
- PARP1 (poly(ADP-ribose) polymerase 1): ExTRI2; PMID 23926104, 29220653
- CDK2 (cyclin dependent kinase 2): ExTRI2; PMID 19701453
- PCNA (proliferating cell nuclear antigen): ExTRI2; PMID 28003832
- GFRA1 (GDNF family receptor alpha 1): ExTRI2; PMID 28003832
- UCHL1 (ubiquitin C-terminal hydrolase L1): ExTRI2; PMID 26599012
- BCL6B (BCL6B transcription repressor): ExTRI2; PMID 28003832
- SNAI2 (snail family transcriptional repressor 2): ExTRI2; PMID 35864202
- MDM2 (MDM2 proto-oncogene): ExTRI2; PMID 30972184
- SPARC (secreted protein acidic and cysteine rich): ExTRI2; PMID 23022495
- TPT1 (tumor protein, translationally-controlled 1): ExTRI2 (3 up, 0 down); PMID 21953552, 24359616
- VEGFA (vascular endothelial growth factor A): ExTRI2; PMID 37691108
- JUN (Jun proto-oncogene, AP-1 transcription factor subunit): ExTRI2; PMID 30718500
- ABCB1 (ATP binding cassette subfamily B member 1): ExTRI2 (3 up, 0 down); PMID 33813077, 30718500
- PARP2 (poly(ADP-ribose) polymerase 2): ExTRI2; PMID 33275888
- ZBTB16 (zinc finger and BTB domain containing 16): ExTRI2; PMID 28003832
- CDK4 (cyclin dependent kinase 4): ExTRI2; PMID 19701453
- GDNF (glial cell derived neurotrophic factor): ExTRI2; PMID 28003832
- CDC42 (cell division cycle 42): ExTRI2; PMID 20335658
- POU5F1 (POU class 5 homeobox 1): ExTRI2; PMID 28003832, 26201266
- EPAS1 (endothelial PAS domain protein 1): ExTRI2; PMID 37691108
- LHX1 (LIM homeobox 1): ExTRI2; PMID 28003832
- SPOCK1 (SPARC (osteonectin), cwcv and kazal like domains proteoglycan 1): ExTRI2 (4 up, 0 down); PMID 23022495, 24359616

Repressed targets (10):
- TP53 (tumor protein p53): ExTRI2 (0 up, 3 down); PMID 18023026, 35117276, 19701453
- FOXO3 (forkhead box O3): ExTRI2; PMID 35001835
- MMP9 (matrix metallopeptidase 9): ExTRI2; PMID 26599012
- ZKSCAN3 (zinc finger with KRAB and SCAN domains 3): ExTRI2 (0 up, 3 down); PMID 34654797
- CDKN1A (cyclin dependent kinase inhibitor 1A): ExTRI2; PMID 35117276
- NR4A1 (nuclear receptor subfamily 4 group A member 1): ExTRI2; PMID 35117276
- ARHGEF9 (Cdc42 guanine nucleotide exchange factor 9): ExTRI2 (1 up, 1 down); PMID 35117276, 24359616
- RB1 (RB transcriptional corepressor 1): ExTRI2; PMID 19701453
- CDKN1B (cyclin dependent kinase inhibitor 1B): ExTRI2; PMID 19701453
- MMP2 (matrix metallopeptidase 2): ExTRI2; PMID 26599012

Targets with no sign in the literature, given a positive sign by the database's default rules (5):
- NANOG (Nanog homeobox): ExTRI2; PMID 26201266
- METAP2 (methionyl aminopeptidase 2): ExTRI2; PMID 32922205
- ESRRB (estrogen related receptor beta): ExTRI2; PMID 27100146, 26201266
- SCYL1 (SCY1 like pseudokinase 1): ExTRI2; PMID 25575811
- TCF4 (transcription factor 4): ExTRI2; PMID 27100146

Regulator: CHD1L (chromodomain helicase DNA binding protein 1 like)
